Atrazine
Cyprinus carpio, Comparative Toxicogenomics Database, MeSH D001280

Atrazine results in increased expression of mRNA:
- AAAS, AAK1A, AAMP, AAR2, AARS2, AASDH, AATF, ABCC1, ABCG2C, ABHD10A, ABHD14A, ACADS, ACER3, ACHE, ACKR3A, ACO2, ACOT8, ACSF3, ACSL2, ACSM3, ADARB2, ADAT3, ADCK2, ADCY9, ADGRB1, ADGRG6, ADIPOR2, ADPGK2, ADPRHL1, ADRA2A, AFG2A, AGBL5, AGFG1B, AGK, AIMP1B, AIRIM, AKAP1B, AKIRIN1, AKTIP, ALCAMB, ALDH5A1, ALG1, ALG13, ALG2, ALG6, ALG9, AMOTL2A, AMOTL2B, ANAPC5, AND2, ANGEL2, ANGPT1, ANKMY1, ANO7, ANO8A, ANXA13L, AOPEP, AP1G1, AP1G2, AP1M3, AP3M1, AP5Z1, APAF1, APMAP, APOL1, APOOL, AQP11, ARF2B, ARHGAP11A, ARHGAP35B, ARHGAP45B, ARHGEF11, ARHGEF39, ARID2, ARID3B, ARL14EP, ARL15B, ARPC5A, ARPC5LA, ARPIN, ARPP21, ARRB1, ARSH, ARX, ASCC1, ASL, ASMTL, ASNS, ASPHD2, ASPSCR1, ASS1, ATF5B, ATP6V0A2B, ATP8A2, ATP8B3, ATRIP, ATXN2, B4GAT1, BACE2, BAZ1A, BCL2L13, BCORL1, BEND7, BIRC5B, BMB, BNC1, BNCR, BNIP1B, BOD1, BOP1, BORA, BSPRY, BTG4, BUB3, BUC, BUC2L, BUD13, C1D, C1QTNF4, CA2H1ORF35, CABIN1, CABP1A, CACNA1IA, CALCR, CALN1, CALUB, CAMLG, CAPN10, CAPN2L, CAPN8, CAPRIN2, CAPSLA, CASP10, CATSPER2, CATSPERG, CAX1, CB18H15ORF61, CBFB, CCAR2, CCDC120, CCDC137, CCDC138, CCDC14, CCDC146, CCDC158, CCDC178, CCDC32, CCDC62, CCDC77, CCDC88AB (PMID 31315571)
- CCL19A.2, CCL20B, CCN1L1, CCN2B, CCNA1, CCNA2, CCNB1, CCNB2, CCND1, CCND2B, CCND3, CCNE1, CCNE2, CCNH, CDC123, CDC20, CDC25B, CDC34A, CDC37L1, CDC42EP1B, CDC45, CDC6, CDC7, CDCA5, CDCA7A, CDCA8, CDCA9, CDCP1A, CDH26.1, CDIPT, CDK1, CDK13, CDK2, CDK8, CDKN1CB, CDKN2AIPNL, CDPF1, CDR2A, CDV3, CELSR2, CENATAC, CENPE, CENPI, CENPL, CENPM, CENPN, CENPP, CENPU, CENPW, CEP170B, CEP57L1, CERS4B, CFAP206, CFAP20DC, CFAP77, CHAC1, CHAF1B, CHCHD3B, CHCHD4B, CHCHD5, CHEK2, CHIC1, CHID1, CHMP7, CHORDC1B, CHRAC1, CHRNA4B, CHST6, CIAO1, CIP2A, CITED1, CITED2, CKAP4, CLCN2B, CLCN5A, CLCN6, CLDND1A, CLDND1B, CLDNG, CLTCB, CLU, CMTR2, CNOT10, CNOT2, CNP, CNPY2, CNTNAP2B, COBLL1A, COG2, COG5, COIL, COMMD2, CORO6, CPA2, CPAMD8, CPDP, CPE, CPEB1B, CPED1, CPLANE1, CPSF1, CPSF2, CPT1A2B, CRACR2AB, CREB5B, CRK, CRYBA4, CS, CSE1L, CSNK2A2A, CSRP1A, CSTF1, CSTF2, CTDNEP1B, CTH1, CTSA, CTXN1, CUNH12ORF56, CUNH18ORF54, DAB2, DACT3A, DALRD3, DAZL, DBF4B, DBT, DCLRE1A, DCP1A, DCPH1, DCTD, DCTN4, DCUN1D1, DDX20, DDX51, DDX52, DHRS7CA, DHX30, DHX34, DHX40, DIA, DIAPH3, DIS3L, DKK2, DNAJC11A, DNAJC14, DNAJC4, DNAJC9, DND1, DNMT1, DNPEP, DOCK2 (PMID 31315571)
- DOLPP1, DPF1, DPY19L3, DQX1, DROSHA, DSCC1, DTL, DTNBP1B, DTWD2, DTX3, DUS4L, DUSP11, DUSP3B, DUT, DYNLL2A, DYNLL2B, E2F4, E2F5, EBNA1BP2, ECPAS, EDARADD, EDC3, EDIL3B, EED, EEF1AKMT3, EHHADH, EIF1B, EIF2AK4, EIF2B3, EIF2D, EIF4ENIF1, ELAPOR2, ELAVL2, ELOVL6L, ELP3, EME1, EML2, EMX1, ENO4, ENOSF1, ENPP5, EPC1A, EPHA4L, EPRS1, ERCC6L, ERCC8, ERI2, ERICH1, ETAA1, EVC, EXD2, EXO1, EXOSC10, EXOSC2, EXOSC8, EYA2, EZH2, F11R.1, F2RL1.1, FAAH2, FAAP100, FABP4B, FAM103A1, FAM120B, FAM134B, FAM219B, FAM32A, FAM8A1A, FAM98A, FAM98B, FANCB, FANCE, FANCL, FARS2, FASTKD5, FBXL17, FBXL18, FBXL5, FBXL8, FBXO30B, FBXO43, FEN1, FGF10B, FGF13, FGF22, FHDC3, FICD, FIGLA, FIGNL1, FKBP10B, FKBP14, FOXM1, FOXR1, FRRS1B, FTR83, FTR86, FXN, FXR2, FZD3B, FZD4, GAD1, GALNT17, GALNT18A, GAPDH, GAREM, GAREML, GBA3, GC2, GCNT4B.2, GDA, GDF3, GDF9, GDPGP1, GEM, GEMIN4, GEMIN5, GEMIN8, GEN1, GFI1AA, GFRA4B, GINS1, GINS2, GJA9, GLG1B, GNGT2B, GNL1, GOLGA2, GPAA1, GPD1, GPI, GPR155A, GPR176, GPR180, GPR20, GRAMD4B, GRK1, GRM2B, GRNB, GSG1L, GSK3AB, GSTCD, GSTO1, GTDC1, GTF2A1L, GTF2F1, GTF3AB, GTF3C4, GTF3C5, GTSE1, HABP4 (PMID 31315571)
- HAS1, HAUS1, HAUS3, HAUS4, HAUS5, HAUS6, HAUS8, HBBE3, HDHD2, HDR, HEATR3, HECTD2, HELLS, HELQ, HEMK1, HER13, HGS, HHAT, HLTF, HMG20B, HNRNPC, HOXA5, HOXC9A, HOXD13A, HROB, HSD17B12A, HSPB11, HSPBAP1, HTR1E, HTR1FB, HYAL2B, HYAL6, IAH1, IDUA, IFFO1A, IFRD2, IFT52, IFTAP, IGF2BP3, IGFBP7, IKZF2, ILDR1A, ILDR1B, IMPACT, IMPAD1, INCENP, ING4, INKA1B, INO80DB, INPP1, INTS12, INTS5, IPCEF1, IPO4, IQGAP3, IRF6, IRS4A, ITCHA, ITFG2, ITGA10, ITGA8, ITGB5, ITGB6, IVD, JAM2A, KANSL3, KAT8, KBTBD7, KCNIP3B, KCNMA1, KCNS3B, KCNT2, KCTD17, KDELC2, KDELR2B, KDELR3, KDM1A, KHSRP, KIAA1143, KIF13BB, KIF14, KIF20A, KIF20BA, KIF22, KIF2C, KIF3B, KLB, KLC2, KLF5B, KLHDC3, KLHDC4, KLHL38A, KLHL42, KMT5AB, KNTC1, KPNA6, KPNA7, KPNB1, KRCP, KRT222, KY, LANCL2, LARP6A, LARP6B, LARS2, LBH, LCMT2, LDAH, LDLRB, LEMD1, LEPROTL1, LGI2B, LHB, LIN28A, LIPF, LIPG, LLGL1, LMBR1, LMF2B, LMNB1, LMNL3, LMO1, LMO3, LMO4A, LNX1, LPCAT1, LPCAT4, LRCH2, LRFN2B, LRIT3A, LRIT3B, LRMDA, LRP11, LRP13A, LRRC31, LRRC40, LRRC41, LRRC4CB, LRRC9, LRRK1, LRWD1, LSM10, LSM11, LSM14AA, LSM14B, MAATS1, MACO1A, MAD2L2, MAGT1, MAL2 (PMID 31315571)
- MAN2C1, MAP1LC3C, MAP2K2A, MAP2K6, MAP3K15, MAP3K7, MAPKBP1, MAPTB, MARCHF7, MARCHF8, MARCKSB, MARVELD2A, MARVELD3, MASTL, MATN1, MBOAT2A, MBOAT4, MCC, MCF2L, MCHR1B, MCM10, MCM3L, MCM5, MCM6L, MCM7, MCM8, MCMBP, MCOLN3, MCPH1, ME, MED12, MED23, MED27, MED31, MEIS3, MELK, METTL23, METTL3, METTL8, METTL9, MFAP3L, MFSD1, MFSD12A, MFSD2AA, MFSD3, MFSD6A, MFSD6L, MFSD8L1, MGAT4B, MGME1, MICOS10, MID1, MKRN2, MKRN2OS.1, MKRN4, MKX, MLH3, MMACHC, MMGT1, MMP21, MMS19, MMS22L, MND1, MOCS3, MOV10L1, MOXD1, MPP3A, MPV17, MRI1, MRPL1, MRPL10, MRPL12, MRPL22, MRPL37, MRPL39, MRPL45, MRPS25, MRPS27, MRPS30, MRPS31, MRRF, MSANTD4, MSH2, MSL1B, MSL3, MSS51, MT2, MTBP, MTCH2, MTERF4, MTFP1, MTFR2, MTHFSD, MTPAP, MTX2, MUC15, MXRA8A, MYBL2B, MYCLA, MYG1, MYL4, MYNN, MYOM2A, NAALADL2, NABP1B, NANOG, NANP, NAPRT, NAPSA, NCAPD2, NCAPG2, NCAPH2, NCLN, NCSTN, NDC1, NDUFAB1B, NDUFAF7, NDUFS1, NECTIN3B, NEIL3, NENF, NFE2L3, NGEF, NGFRA, NIPAL3, NIT1, NKIRAS1, NKRF, NLE1, NLK, NLRP3, NMNAT3, NOC2L, NOL9, NOPCHAP1, NOTUM, NPAT, NPM2A, NPM2B, NQO1, NR2C2AP, NR2F6A, NRDC, NSDHL, NSUN6, NUCB2B, NUDT17, NUDT19, NUDT5, NUDT8 (PMID 31315571)
- NUF2, NUP188, NUP210, NUP214, NUP42, NUP85, NUTF2L, NVL, OAZ1A, OBI1, OCA2, ODC1, OGDHL, OIP5, OMA1, OPA3, OPN3, OPN7A, OPRD1B, ORAI1B, ORC4, OSBP, OSBPL2B, OSBPL3B, OTUD4, OTX1, OVCH1, OVOL1A, PABPN1L, PADI2, PAFAH1B3, PALMDA, PANX3, PARIETOPSIN, PARN, PARPBP, PATL1, PAX1B, PBXIP1B, PCBP2, PCDH20, PCDH8, PCGF6, PCLAF, PCNX4, PCYOX1, PDAP1A, PDCD4A, PDIA3, PDIA6, PDLIM2, PDP2, PDRG1, PDXP, PELP1, PEMT, PEX6, PFAS, PGAP2, PGLYRP5, PGM2L1, PGS1, PHACTR1, PHAX, PHF13, PHF21AA, PHF24, PHGDH, PHTF2, PHYKPL, PIAS4B, PIF1, PIGF, PIGK, PIGM, PIGN, PIGO, PIGQ, PIGW, PIH1D1, PIH1D3, PIK3C2G, PIP4K2C, PKIA, PKMYT1, PLA2G15, PLA2G7, PLAUA, PLBD2, PLCD1B, PLEKHM3, PLGRKT, PLP1A, PLPP2B, PLPPR1, PLS3, PLXDC2, PMCH, PMS1, PNPLA4, POC5, POGLUT2, POLA1, POLDIP2, POLE2, POLH, POLM, POLQ, POLR1B, POLR2C, POLR2H, POLR3E, POM121, POMT2, PON2, POP4, PPA1B, PPIFB, PPM1AA, PPM1G, PPM1LA, PPP1CC, PPP1R14BA, PPP1R15B, PPP1R1B, PPP1R27B, PPP2R2AB, PPP2R3B, PPP5C, PPP6R2B, PREP, PRICKLE3, PRIM2, PRKAB2, PRKACBA, PRKAG2B, PRKCDA, PRKCHA, PRKG1, PRKN, PRMT5, PRTFDC1B, PSMD7, PSPC1, PSTPIP2, PTDSS1B, PTDSS2, PTER, PTK7B, PTPMT1 (PMID 31315571)
- PTPN1, PTPRO, PTPRZ1B, PTTG1IPA, PUDP, PUS3, PWP2H, PXMP2, PXMP4, PXNA, PYGB, QARS1, QNG1, QTRT1, RAB11A, RAB15, RAB1BA, RAB35B, RAB3DA, RAB3GAP1, RABGGTA, RABL2, RAD1, RAD21L1, RAD51D, RAD52, RASA1B, RAVER1, RBFOX2, RBFOX3B, RBM11, RBPMS2A, RBPMS2B, RCC1, RDH1, RDM1, REREA, REXO2, RFC5, RFX5, RGN, RGP1, RGRB, RGS6, RHBDD3, RHCGB, RHOT1A, RIOK3, RNASEH1, RNASEH2A, RND3B, RNF144AB, RNF150B, RNF152, RNF175, RNF180, RNF183, RNF34A, RNF4, RNLS, RNMT, RNPEPL1, RNPS1, RPA1, RPAIN, RPE, RPH3AL, RPP14, RPP21, RPP25L, RPUSD4, RPZ, RPZ4, RRP1, RSKRA, RSPRY1, RUBCN, RUNDC3AB, RUVBL2, RWDD4, RXFP3.2B, S100V2, SAC3D1, SAMD13, SAP130B, SARAF, SAYSD1, SCAF11, SCAF8, SCARB1, SDCCAG8, SDR39U1, SEC22C, SEC62, SECISBP2L, SEH1L, SELENOW2A, SEMA3C, SEMA4AB, SEMA6D, SENP6A, SEPTIN9A, SERPINI1, SERTAD3, SETDB2, SF3A1, SF3B3, SF3B4, SFT2D2A, SFT2D3, SFTPBB, SFXN1, SGK2B, SGMS1, SGO1, SGSM1A, SH2D3C, SH3BP5B, SHANK2, SHDB, SHISA2, SHISA2A, SHISA8B, SHOX, SHPK, SHPRH, SHTN1, SHTN2, SIRT7, SIVA1, SKA3, SKIV2L2, SLBP2, SLC12A10.1, SLC12A8, SLC13A4, SLC13A5A, SLC15A2, SLC16A9B, SLC17A9, SLC19A2, SLC1A2B, SLC1A6, SLC24A4A, SLC25A10, SLC25A27, SLC27A6, SLC30A4, SLC35A3B, SLC35B2 (PMID 31315571)
- SLC35F6, SLC37A1, SLC38A7, SLC39A13, SLC39A6, SLC44A1, SLC44A4, SLC47A3, SLC49A4, SLC6A14, SLC6A7, SLC6A9, SLC71A1-1, SLC71A1-2, SLC7A4, SLC7A6, SLC7A6OS, SLC9A6B, SLC9A8, SLMAPB, SMARCAD1A, SMARCC1A, SMC2, SMC4, SMDT1, SMIM14, SMPD5, SMU1A, SMYD4, SNAI3, SNAPC1A, SNAPC3, SNRK, SNRNP25, SNRNP35, SNX1B, SOCS5B, SORBS3, SORCS2, SORCS3, SORT1B, SOWAHAB, SP1, SPACA6, SPAG5, SPATS2, SPC24, SPDYA, SPG11, SPHK1, SPO11, SPOCK3, SPOP, SPRYD7B, SPTLC2, SRD5A1, SRD5A3, SRGAP1B, SRPRB, SRRD, SRXN1, SSBP3B, ST3GAL1L3, ST3GAL2, ST3GAL5, ST6GALNAC1.2, ST6GALNAC5B, ST8SIA1, ST8SIA2, STAC3, STARD10, STARD3, STARD7, STAU1, STIM1A, STK17A, STK24A, STK31, STRAP, STRBP, STRIP2, STUB1, STX18, STXBP5B, SUB1A, SULF1, SUMF1, SUOX, SUPT7L, SUV39H1A, SUV39H1B, SV2BB, SVILB, SYBU, SYCP2L, TADA1, TAF1A, TAF4B, TAFA4B, TAMM41, TARBP2, TASP1, TBC1D12A, TBC1D19, TBC1D31, TBC1D9, TBCCD1, TBCD, TBP, TBX18, TBX22, TBXA2R, TCEANC2, TCF19, TCF7, TCTN2, TDRD15, TDRD6, TDRKH, TECRL2B, TESK1, TEX261, TEX47, TFAP4, TFRC, TGM1L5, THAP12B, THOC1, THOC3, THSD7BB, THUMPD1, THUMPD3, TIA1, TICRR, TLCD3A, TLCD3BA, TLR7, TLR9, TM2D2, TMC7, TMCO6, TMED8, TMEM129, TMEM168, TMEM176L.3A, TMEM176L.4, TMEM179BA, TMEM181, TMEM182B, TMEM186 (PMID 31315571)
- TMEM192, TMEM201, TMEM218, TMEM220, TMEM222B, TMEM231, TMEM238A, TMEM240B, TMEM30AB, TMEM38A, TMEM42A, TMEM44, TMEM59L, TMEM62, TMEM67, TMEM70, TMEM74B, TMEM87B, TMLHE, TMPRSS15, TMPRSS4B, TMX1, TNNI2A.2, TNPO3, TOMM70A, TONSL, TOPBP1, TOX4A, TPGS2, TPST1L, TRAF3IP2, TRAF3IP2A, TRAM2, TREH, TRIAP1, TRIB3, TRIM23, TRIM33L, TRIP13, TRIP4, TRIP6, TRIQK, TRMT12, TRMT2A, TRMT5, TRNAU1APA, TRPA1B, TRPC1, TRPC4APB, TRPC7B, TSC22D2, TSEN54, TSPAN13B, TSPAN15, TSPAN33, TSTD2, TTC32, TTC8, TTC9C, TTF2, TTI1, TTI2, TTLL12, TUBB2B, TUBGCP2, TUSC3, TUT1, TWSG1, TXK, TXNDC5, TYMS, UAP1L1, UBAP2B, UBE2C, UBE2K, UBE2O, UBE2T, UBE2V1, UBN2B, UBR7, UBXN2A, ULK4, UNC45B, USE1, USF1, USP22, USP47, USP9, UTP18, UTP23, UTP6, UTS2A, VCPKMT, VDAC1, VILL, VIRMA, VLDLR, VPS54, VRK1, VSIG8B, VTG3, VWA8, WACB, WDCP, WDHD1, WDR36, WDR47A, WDR76, WEE2, WIF1, WNK1B, WRAP53, WRAP73, WRNIP1, XKR5A, XPNPEP1, XPO6, XRCC5, XRN2, YEATS2, YIPF5, YJU2, YKT6, YOD1, YWHABL, ZAR1, ZBTB2A, ZBTB38, ZBTB4, ZBTB42, ZBTB49, ZBTB7B, ZC3HC1, ZCCHC17, ZCCHC9, ZDHHC16A, ZDHHC16B, ZDHHC2, ZDHHC21, ZDHHC9, ZER1, ZFHX2, ZFYVE1, ZMAT1, ZMYM2, ZNF106B, ZNF217, ZNF271, ZNF277, ZNF281A (PMID 31315571)
- ZNF296, ZNF326, ZNF346, ZNF367, ZNF410, ZNF451, ZNF668, ZNF800B, ZNF830, ZNHIT3, ZNHIT6, ZNRF3, ZP3B, ZP3C, ZP3D.1, ZP3D.2, ZPAX1, ZPAX2, ZPAX4, ZPCX, ZUFSP, ZYX (PMID 31315571)
- GSTK1, GSTM2 (PMID 22236720)
- CYP1A1 (PMID 15683183)
- IL1B (PMID 21549199)

Atrazine results in decreased expression of mRNA:
- A1CF, AASDHPPT, ABCA2, ABCC13, ABCC9, ABCG5, ABHD6A, ABLIM1B, ACACA, ACBD7, ACER2, ACKR4B, ACOT12, ACOX1, ACSL4A, ACTA2, ACTN2B, ADAM15, ADAM19A, ADAM28, ADAM8A, ADAMTS5, ADAMTS8A, ADAMTS9, ADAMTSL7, ADCY8, ADGRB3, ADGRD2, ADGRL4, ADRA1AA, ADRA1BA, ADRA1BB, ADRA2C, ADRB3A, AEBP1, AFAP1L1B, AFAP1L2, AFTPHB, AGAP2, AGMAT, AGR2, AGXT2, AGXTB, AHCYL1, AHR2, AHSG1, AIG1, AJAP1, AK2, AK7A, AKAP13, AKAP6, AKNAD1, AKR7A3, ALAS2, ALDH1L1, ALKAL2B, ALOX5AP, AMER2, AMH, ANK1A, ANK2B, ANK3B, ANKRD10B, ANKRD31, ANKRD33BA, ANKRD34BB, ANKS1B, AOC1, APBA2B, APLNRA, APOA1B, APOBA, APOBB.1, APOBB.2, APOC1, APOF, APOM, AQP12, AQP1A.1, AQP7, ARAP3, ARHGAP25, ARHGAP31, ARHGAP35A, ARHGEF3L, ARHGEF4, ARMC9, ARMH2, ARPC1B, ARPP19A, ARRDC1B, ASB4, ASCC2, ASGRL1, ASIC1A, ASPDH, ATCAYA, ATF4B, ATP7A, ATP7B, ATP8B5A, ATP8B5B, B2ML, B3GLCTB, B3GNT5B, B4GALNT4B, B4GALT1L, BAALCB, BATF, BBLN, BCAR1, BCAR3, BCAT1, BCKDHBL, BCL6AB, BCO1L, BCO2B, BCO2L, BGNB, BHLHE23, BHMT, BICD1, BMAL1A, BMERB1, BMP2A, BMP7B, BNIP3LB, BRINP3A.2, BRPF3B, BRWD1, BSNA, BTBD11A, C1QA, C1QC, C3A.6, C4, C4B, C5, C7B, C8A, C8B, C8G, C9, CA8, CACNA2D3, CACYBP, CADPSB, CALB1, CALCRLA (PMID 31315571)
- CAMK1DB, CAMK1GA, CAMKVL, CANX, CAPGB, CARD9, CART1, CASKIN1, CASP23, CASP7, CATSPER3, CAVIN1A, CBFA2T2, CBLC, CBLN13, CBX7A, CBX7B, CCDC125, CCDC152, CCDC166, CCDC57, CCDC73, CCKBRA, CCL19A.1, CCNG2, CCNI, CCNL1A, CD164, CD302, CD36, CD4-2.2, CD63, CDADC1, CDH6, CDKN1A, CDKN2A/B, CEBP1, CEBPA, CEBPB, CELA1, CEP170AA, CES3, CETP, CFAP119, CFAP157, CFAP251, CFB, CFBL, CFH, CHD3, CHD7, CHL1, CHRND, CHST10, CIARTA, CIDEB, CIPCB, CISHB, CITED4B, CKAP2L, CLDN15A, CLDN15B, CLDN3D, CLIC3, CLK2A, CLK4A, CLSTN2, CMIP, CNBPB, CNGB3, CNIH2, CNN3A, COBL, COL11A1A, COL1A2, COL23A1, COL28A2B, COL6A3, COL6A4A, COLEC10, COLGALT1B, COMMD10, COMP, COMTA, COMTD1, CORO1A, CP, CPA4, CPA6, CPB1, CPB2, CPEB1A, CPN1, CPPED1, CPT1AB, CPZ, CRABP2A, CRAT, CREB3L3A, CREB5A, CREBBPB, CREMA, CRIP1, CRISPLD2, CRLF1A, CRLF1B, CROT, CRY1A, CRYBA1L2, CRYBB1L3, CRYM, CSDC2B, CSMD2, CSNK2A4, CTDSP2, CTRL, CTSH, CTSLA, CUNH14ORF28, CXCL18A.1, CXCL18B, CXXC4, DAAM1A, DAB1A, DACHD, DBPA, DCBLD2, DCHS1B, DCLK2A, DDHD2, DDIT3, DEF6, DEF6B, DEF6C, DEGS1, DENND2B, DENND2DB, DENND4A, DGAT2, DHX9, DIABLOA, DIO1, DIO2, DIO3B, DIXDC1A, DLC1, DLEC1, DLGAP2, DLX2, DMC1 (PMID 31315571)
- DNAAF4, DNAI2B, DNAJA, DNAJB1A, DNAJB2, DNAJB9, DNASE1, DOCK8, DPEP2, DPT, DRAM1, DRD2L, DRD4B, DUOX, DUSP16, DUSP5, DYNC2LI1, DYRK2, DZIP1, EBI3, EBPL, ECM1A, ECM2, EDNRAA, EDNRB, EDRF1, EEF2, EEIG2A, EFCC1, EFNB3A, EGFL7, EGR1, EGR2, EGR2A, EHBP1L1B, EHD1B, EIF4A1B, EIF4EBP3L, ELA2L, ELA3L, ELF1, ELK3, ELOVL4A, ELOVL5, EMB, EMILIN3, ENG, ENOX1, ENTPD8, ENTREP2, EP400, EPAS1A, EPB41B, EPB41L4A, EPDL1, EPDL2, EPHA5, EPOB, EPS8A, EPS8L1B, EPS8L3A, EPX, ERAP2, ERICH3, ERO1A, ERRFI1A, ESM1, ESR1, ESR2B, ESRRGA, ETHE1, ETSRP, EVLB, EXOC3L4, EYA1, EZRA, F13A1B, F2R, F3A, F5, F7I, F7L, F9A, FABP3, FABP4A, FAIM2, FAIMB, FAM13B, FAM149B1, FAM163BA, FAM171A2A, FAM181A, FAM210AB, FAM65C, FAM83FB, FAM83HB, FAM89B, FBLIM1, FBLN1, FBRSL1, FBXO4, FCER1G, FDX1B, FERMT3B, FETUB, FGA, FGB, FGD4A, FGF1, FGF14, FGF19, FGF21, FGF24, FGF5, FGFR2, FGG, FHL1A, FHL3B, FIBINA, FILIP1L, FLI1, FLRT1A, FNDC7, FOLR, FOSB, FOXA1, FOXA3, FOXC1, FOXF2A, FOXG1B, FOXO6B, FRMD8, FRYB, FSHR, FSTB, FTCD, FTR82, FTR92, FUT8A, FXYD1, FXYD5, FZD8A, G0S2, G6FL, G6PC1A.1, G6PC1A.2, GABARAPL2, GABRA4, GABRB1, GAL3ST2 (PMID 31315571)
- GALNT14, GAMT, GAP43, GAS6, GATA2, GATA3, GATA5, GATM, GBE1B, GBP, GC, GCG, GCGA, GCGRA, GCGRB, GFRA2B, GGT5, GHRB, GHRL, GJA12.1, GJA13.1, GJB8, GK, GLI2A, GLIPR2, GLRX, GLT8D2, GLULA, GMEB1, GMIP, GMPR2, GNAT1, GNAV1, GNG12A, GOLIM4B, GP1BB, GPAT2, GPC1B, GPNMB, GPR151, GPR171, GPR183A, GPR183B, GPR37A, GPX4A, GRAP2B, GREB1L, GRID1, GSTT1A, GYPC, HAAO, HABP2, HAL, HAMP, HARS, HBEGFB, HCAR1-3, HCAR1-4, HCFC2, HDAC9B, HECW2B, HEMGN, HERC4, HEY1, HEY2, HFM1, HIF1AL2, HIF1AN, HIP1, HIVEP1, HIVEP2A, HJV, HK1, HMCN1, HMGXB4, HNF1A, HNF1BA, HNF4G, HP, HPDA, HPDB, HPN, HPXA, HPXB, HRCT1, HS3ST3B1A, HSD11B1LB, HSD11B2, HSD17B1, HSD17B3, HSD20B2, HSD3B1, HSD3B7, HSF1, HSF4, HSP70.3, HSPA12B, HSPB1, HSPB8, HSPBP1, HTR5AB, HTRA3B, HVCN1, HYI, ID3, IDH2, IDO1, IER3, IER5, IFI35, IFIT8, IFITM1, IFITM5, IFNGR2, IFT27, IGF1, IGFBP2A, IGFBP5B, IGLON5, IGSF5B, IGSF6, IKBKB, IKZF1, IL12A, IL12RB1, IL13RA1, IL15RA, IL16, IL17RC, IL21R.1, IL6, INHA, INPP5D, INPPL1A, INSIG1, INSRB, INSYN2AB, INTS6L, IP6K2, IRF8, ISM1, ISM2A, ITGB2, ITIH2, ITIH3, ITIH3A.1, ITLN3, ITPKCB, ITPR2, ITSN2B (PMID 31315571)
- IYD, JAK3, JAKMIP3, JCADA, JPH1B, JUNBA, JUNBB, JUNE, JUPB, KCNG2, KCNG3, KCNH5A, KCNH7, KCNJ8, KCNK17, KCNK3A, KCNK4A, KCNQ3, KCNQ5B, KCNT1, KCP, KDM7AB, KEL, KIF21A, KIF26AB, KLF1, KLF12, KLF17, KLF4, KLF7B, KLHL3, KLHL4, KMT2CB, KNCN, KYNU, L1CAMA, LAMB1A, LAMC3, LCAT, LDHBB, LDLRA, LEAP2, LEKR1, LENG9, LGALS2B, LGR6, LHCGR, LHPP, LHX2B, LIFRB, LIM2.4, LIMCH1B, LIMK1, LIMK1B, LIN7B, LIPC, LITAF, LMCD1, LNPEP, LPIN1, LPL, LPXN, LRATA, LRATD2B, LRFN1, LRGUK, LRP1AB, LRRC23, LRRC28, LRRC4BB, LRRC73, LSM3, LSP1A, LTB4R2A, LTBP1, LYL1, LYPC, LYVE1, LYVE1A, M1AP, MAJIN, MAN2A1, MAO, MAP1AB, MAP3K14A, MAP3K5, MAP7D2B, MARCKSL1B, MARK3B, MARVELD1, MASP2, MAST4, MAT1A, MBD3B, MBD4, MBL2, MBTD1, MCAMB, MCL1A, MCTP1A, MDFI, MDKB, MDN1, MEF2CA, MEI4, MEIOB, MEIS2B, MELTF, MEOX1, MEOX2A, MET, METRNLA, METTL18, MFSD13A, MFSD8, MGAT3B, MGLL, MGP, MGST3, MICAL3B, MID1IP1A, MIOX, MISP, MKL2, MMRN2, MPEG1.2, MPL, MPP1, MSH4, MSTNA, MVP, MXRA8B, MYBPHA, MYCBP, MYCH, MYCT1B, MYD88, MYL6, MYLK, MYLK5, MYO10, MYO1HA, MYOM1B, MYOZ1A, NAMPT2, NANOS2, NAPBA, NAT8L, NCAM3, NCK1A (PMID 31315571)
- NCK2B, NCKAP1L, NECAB1, NEDD9, NEURL1B, NFASCA, NFE2L2A, NFKBIAB, NHERF1B, NID1A, NID2A, NIPAL4, NIPSNAP2, NLGN2B, NLRC3, NMS, NOS1APB, NOTCH1B, NOTCH3, NOTS, NOTUM2, NOX5, NPAS4A, NPR1B, NPTNB, NR0B2B, NR1D4A, NR1H5, NR2F5, NR4A3, NRBP2B, NRGN, NRIP2, NRXN1A, NT5E, NTRK3B, NUDT4A, NUDT6, NUMB, OBSL1A, OC90, OIT3, OPN6B, OSBPL7, OTOMP, P2RX1, P2RY8, P4HA1B, PAH, PALM, PALMDB, PAMR1, PAPLNA, PAPLNB, PAPSS2A, PAPSS2B, PAQR6, PARP4, PARVA, PAX2A, PCK1, PCK2, PCMTD2A, PCOLCEB, PCP4A, PCSK2, PDCD6, PDE4BB, PDE4CB, PDE5AA, PDE7A, PDE9A, PDGFBB, PDHA1, PDX1, PDZRN4, PECAM1, PER1A, PER3, PEX11G, PFKFB3, PGM3, PGPEP1L, PHKA2, PHLPP1, PIANP, PID1, PIK3CB, PIPOX, PITPNAB, PIWIL2, PKLR, PKP2, PKP3B, PLA2G12B, PLAT, PLEKHA6, PLEKHA7B, PLEKHN1, PLG, PLIN2, PLN, PLPP2A, PLPP3, PLVAPA, PMP22, PMT, PNP4A, POLR3GLA, POPDC2, PORB, PPAP2D, PPARAA, PPARG, PPDPFA, PPFIBP2B, PPIL6, PPP1R3DB, PPP1R3G, PPP2R2BA, PPP2R5B, PRDX5, PRELP, PRG4B, PRKCDB, PRKCHB, PRKD2, PROC, PRODH2, PROKR1A, PROM1, PROP1, PROZB, PRR15LB, PRR18, PRR3, PRSS35, PRSS59.1, PSMB11B, PSMB12, PSMB8A, PSMB9A, PSMC1, PSMD10, PTGER4B, PTGES, PTGES3L, PTPDC1B, PTPN4A, PTPRB (PMID 31315571)
- PTPRSA, PVALB8, PYGMB, QPCT, QSOX1, RAB11FIP1A, RAB38B, RAD51B, RALGDS, RAMP3, RAPGEF5, RASAL3, RASD3, RASGRP4, RASL12, RASSF11, RASSF4, RASSF7B, RBFOX1L, RBM25A, RBM5, RBP1.1, RBP2B, RBP4, RBP7B, RBPJL, RD3, RDH8B, REL, RELB, RELL2, REP15, RET, RGCC, RGL2, RGR, RGS13, RGS18, RGS4, RGS9BP, RGSL1, RHAG, RHEB, RHOBTB3, RHOF, RIBC1, RIIAD1, RILP, RIPK3, RIPOR1, RNASEL3, RNF212B, RNF213A, RNF214, RPL10, RPL13A, RPL15, RPL22L1, RPL23A, RPL24, RPL28, RPL29, RPL31, RPL32, RPL34, RPL35A, RPL37, RPL4, RPL6, RPL9, RPLP2, RPLP2B, RPS11, RPS12, RPS18, RPS21, RPS26, RPS27A, RPS3, RPS5, RPS6, RPS6KA1, RPS7, RPS9, RPSA, RRH, RRM2B, RSL24D1, RSPH10B, RSPO3, RSRP1, RTN2A, RUBCNL, RUSC2, RXFP2A, RXFP3.3A3, RXRGB, S100A11, S1PR1, S1PR2, SAMD12, SAMD4A, SAMD8, SAMSN1A, SAPCD1, SASH1B, SBF1, SBF2, SCARB2A, SCARB2B, SCARF2, SCCPDHB, SCG2A, SCGN, SCHIP1, SCINLB, SCN1BA, SCUBE1, SCXA, SDF4, SEC14L2, SEC61B, SELENOU1B, SELPLG, SEMA3AB, SEMA4GB, SEMA5BA, SEPTIN3, SERPINC1, SERPIND1, SERPINF1, SERPINF2B, SERPING1, SETD9, SH2D3CB, SH3BP2, SH3PXD2B, SH3TC1, SHBG, SHC2, SHE, SHFL, SIK2B, SIX4A, SKILA, SLA1A, SLAIN1A, SLC12A7A, SLC15A1B, SLC16A3 (PMID 31315571)
- SLC16A4, SLC19A1, SLC19A3A, SLC20A1A, SLC22A2, SLC22A7B.1, SLC25A22A, SLC25A25A, SLC26A5, SLC26A6L1, SLC27A2B, SLC2A11A, SLC34A2B, SLC37A4A, SLC38A4, SLC38A5B, SLC3A1, SLC43A1B, SLC43A2, SLC45A2, SLC45A3, SLC4A1A, SLC4A3, SLC51A, SLC5A10, SLC5A11, SLC5A12, SLC6A16A, SLC9A5, SLCO2A1, SMCHD1, SMPDL3A, SMTLB, SMTNL1, SNAP91A, SNAPC1B, SNCB, SNED1, SOAT1, SOAT2, SOBPB, SOCS1A, SOST, SOUL5L, SOX6, SOX7, SPAM1, SPATA6L, SPEN, SPHK2, SPHKAP, SPI1A, SPIDR, SPINK4, SPON1A, SPON2, SPP2, SPRY4, SPTB, SPTBN1, SPX, SQSTM1, SREBF2, SRGAP1A, SRGAP3, SRL, SST1.1, SST2, ST18, ST3GAL7, ST6GAL2B, ST6GALNAC, ST6GALNAC1.1, ST6GALNAC5A, STARD13B, STARD4, STAT1A, STAT1B, STAT3, STK16, STX1A, STXBP5A, SUGT1, SULT1ST6, SULT2ST2, SULT2ST3, SULT4A1, SUSD1, SUSD6, SVEP1, SWAP70B, SYCN, SYCP1, SYCP2, SYK, SYNC, SYNE2B, SYT11B, SYT6A, SYTL5, TAC3A, TACR1B, TAFA5B, TAPT1A, TAT, TBX2A, TCF15, TCIMA, TDO2A, TDRD5, TEAD3A, TEKT1, TET1, TEX10, TEX36, TFA, TFCP2L1, TFE3A, TFPIA, TG, TGFB1I1, TGFB5, TGFBR2A, TH2, THRAB, TINAGL1, TLE2B, TM4SF18, TMCC2, TMEM119A, TMEM134, TMEM150B, TMEM154, TMEM179AA, TMEM204, TMEM229B, TMEM254, TMEM269, TMEM27, TMEM81, TMEM86B, TMEM97, TMPRSS2, TMSB4X, TNFAIP2A, TNFAIP2B, TNFAIP6, TNFAIP8L2A, TNFRSF9A, TNFRSF9B (PMID 31315571)
- TNFSF12, TNK2A, TNMD, TNNC2, TNNI4B.1, TNNT3B, TNRC6C2, TNS1B, TOX2, TPD52L1, TPK2, TPM4A, TPO, TPRN, TRAF3, TRIB1, TRIM101, TRIM35-39, TRIM69, TRPM6, TRPV6, TSHR, TSPAN18A, TSPAN36, TSPAN4B, TTC12, TTC36, TTC38, TTC9B, TTLL2, TTPA, TTR, TYMP, UBALD2, UBAP1LB, UCKL1A, UFSP2, UGDH, ULK2, UNC13D, UNC5B, UNC5DA, UNCX4.1, UOX, UPP2, UROC1, USHBP1, USP53B, VAMP5, VAV3, VGLL4A, VIM, VIMR2, VIPAS39, VIPR1A, VKORC1, VWF, WASA, WASB, WDFY3, WHRNB, WNK4B, WSCD1B, WT1, XCR1B.3, XDH, XPNPEP2, XYLB, ZBTB8OS, ZFAND5A, ZFHX4, ZMYND12, ZNF185, ZNF236, ZNF385D, ZNFX1, ZZEF1 (PMID 31315571)
- GSTK1, GSTM2, GSTT1 (PMID 22236720)
- DYNC1I1, MAP1LC3B (PMID 26662364)
- ACHE (PMID 20696475)
- IL1B (PMID 21549199)

Atrazine affects the expression of mRNA:
- ADRA1AB, B3GNT5, CD27, CSRP1B, DRP2, EVA1A, F11R.2, FAM81B, GAL3ST3, IQCK, KCNE4, LRRIQ3, LSP1B, MMAB, MMP23BA, MYT1LB, PLTP, PMVK, PONZR5, PVALB6, RAB44, RHBG, SLC16A8, SNTG2, TCF23, TGFB1B, TIMP2B (PMID 31315571)
- GSTT1 (PMID 22236720)
- IL1R1 (PMID 21549199)

Atrazine results in decreased expression of protein:
- DYNC1I1, MAP1LC3B (PMID 26662364)

Interactions in context:
- [Chlorpyrifos co-treated with Atrazine] results in decreased expression of ACHE mRNA (PMID 20696475)
- [Atrazine co-treated with Chlorpyrifos] affects the expression of GSTK1 mRNA (PMID 22236720)
- [Atrazine co-treated with Chlorpyrifos] results in decreased expression of GSTK1 mRNA (PMID 22236720)
- [Chlorpyrifos co-treated with Atrazine] results in decreased expression of GSTM2 mRNA (PMID 22236720)
- [Chlorpyrifos co-treated with Atrazine] results in increased expression of GSTM2 mRNA (PMID 22236720)
- [Atrazine co-treated with Chlorpyrifos] results in decreased expression of GSTT1 mRNA (PMID 22236720)
- [Atrazine co-treated with Chlorpyrifos] results in increased expression of GSTT1 mRNA (PMID 22236720)
- [Chlorpyrifos co-treated with Atrazine] results in decreased expression of IL1B mRNA (PMID 21549199)
- [Chlorpyrifos co-treated with Atrazine] results in increased expression of IL1B mRNA (PMID 21549199)
- [Chlorpyrifos co-treated with Atrazine] affects the expression of IL1R1 mRNA (PMID 21549199)

Effects on cell and tissue processes:
- Atrazine results in increased negative regulation of autophagosome assembly, in Brain (PMID 26662364)
- Atrazine results in increased negative regulation of reactive oxygen species metabolic process, in Brain (PMID 26662364)
- Atrazine results in increased regulation of miRNA metabolic process, in Embryo, Nonmammalian, Gonads (PMID 31315571)
- Atrazine results in increased regulation of miRNA metabolic process, in Testis (PMID 31315571)
- Atrazine results in increased regulation of miRNA metabolic process, in Ovary (PMID 31315571)
